Pathway figure: Assessment of the dietary amino acid profiles and the relative biomarkers for amino acid balance in the low-protein diets for broiler chickens
Paper: Assessment of the dietary amino acid profiles and the relative biomarkers for amino acid balance in the low-protein diets for broiler chickens. Bin Wang, et al. J Anim Sci Biotechnol. 2024;15(NA). PMC11562705, F8

Caption: Related pathways of amino acid balance biomarkers involved in amino acid metabolism
